Organism: Homo sapiens
Assembly: Homotetramer

Components:
- HMGCR (3-hydroxy-3-methylglutaryl-coenzyme A reductase, UniProt P04035), 4 copies

Disease: Muscular dystrophy, limb-girdle, autosomal recessive 28 [620375]: an autosomal-linked disease characterized by progressive muscle weakness affecting the proximal and axial muscles of the upper and lower limbs which eventually results in limited ambulation.
EC: 1.1.1.34
Rhea reactions: RHEA:15989
Reactome: R-HSA-191277
PDB structures: 1HW9, 1HW8, 1DQA, 1DQ9, 1HWL, 1HWJ, 2Q1L, 1HWK, 3BGL, 2R4F, 2Q6C, 2Q6B, 1HWI, 3CD0, 3CCZ, 3CCW, 3CCT, 3CDB, 3CDA, 3CD5, 3CD7
ChEMBL targets: CHEMBL402
Evidence: physical interaction evidence used in manual assertion (ECO:0000353); wwpdb:1DQ8
References: PMID 15535874, PMID 23696639, PMID 36745799, PMID 10698924, PMID 11349148, PMID 32859023

Complex: HMG-CoA reductase complex
Complex Portal accession: CPX-26647

Catalyzes the conversion of 3-hydroxy-3-methylglutaryl coenzyme A (HMG-CoA) to mevalonate in a four-electron oxidoreduction, the rate-limiting step in isoprenoid biosynthesis, including that of cholesterol (CHEBI:16113). Regulated through a negative feedback loop mediated by mevalonate-derived sterols and non-sterol metabolites. Targeted by HMG-CoA reductase inhibitors (statins, CHEBI:87631) to lower serum cholesterol in the treatment of hypercholesterolemia and thereby preventing cardiovascular disease.

Properties: Dimer of a dimer, where each monomer is divided into three subdomains consisting of a small alpha-helical sterol-sensing N-terminal, a central L-domain which binds HMG-CoA and a small C-terminal catalytic S-domain that binds NADPH and is required for proper enzymatic activity. Key catalytic residues Lys-691, Glu-559, Asp-767 and His-866 for the reduction of HMG-CoA are found in the cis-loop.

Gene Ontology: cholesterol biosynthetic process (GO:0006695); hydroxymethylglutaryl-CoA reductase (NADPH) activity (GO:0004420); endoplasmic reticulum membrane (GO:0005789); isoprenoid biosynthetic process (GO:0008299)